Regulon: TPP regulon
Species: Streptococcus uberis 0140J
Database: RegPrecise 3
Biological process: Thiamine biosynthesis
Effector: Thiamine pyrophosphate
Regulator family: RF00059
Regulog: TPP - Streptococcaceae
Regulator type: RNA regulatory element
Size: 1 genes in 1 operons
Method: comparative genomics reconstruction; positions are relative to the first gene's start codon

Regulated operons:
Operon thiT
  Element: ATATTTCACAAAGGA... at -150 (score 68.6)
  thiT (SUB0597): Substrate-specific component ThiT of thiamin ECF transporter
